A biochemical reaction

Equation
Dimethylallyl diphosphate + 2-Acyl-4-prenylphloroglucinol <=> Diphosphate + 2-Acyl-4,6-bisprenylphloroglucinol

Compounds
Diphosphate (C00013, H4P2O7)
Dimethylallyl diphosphate (C00235, C5H12O7P2)
2-Acyl-4-prenylphloroglucinol (C21499, C12H13O4R)
2-Acyl-4,6-bisprenylphloroglucinol (C21500, C17H21O4R)

Name of this reaction: dimethylallyl-diphosphate:2-acyl-4-prenylphloroglucinol 6-dimethylallyltransferase
KEGG reaction R11610

Enzymes
2-acyl-4-prenylphloroglucinol 6-prenyltransferase (EC 2.5.1.137)

Cross-references
RHEA: 51759
